MNXR103509: RE1311

Reaction: 25-hydroxyvitamin D3-26,23-lactol (MNXM729363) + O2 (MNXM735438) = 25-hydroxyvitamin D3-26,23-lactone (MNXM729365) + H2O2 (MNXM732620)
Mass and charge balanced.

The same reaction in each source database:
- BiGG RE1311C (RE1311): Hydrogen peroxide + 25-hydroxyvitamin D3-26,23-lactone = O2 O2 + 25-hydroxyvitamin D3-26,23-lactol
- BiGG RE1311M (RE1311): Hydrogen peroxide + 25-hydroxyvitamin D3-26,23-lactone = O2 O2 + 25-hydroxyvitamin D3-26,23-lactol
- VMH RE1311C: O2 + 25-hydroxyvitamin D3-26,23-lactol => Hydrogen peroxide + 25-hydroxyvitamin D3-26,23-lactone
- VMH RE1311M: O2 + 25-hydroxyvitamin D3-26,23-lactol => Hydrogen peroxide + 25-hydroxyvitamin D3-26,23-lactone
